1,1-bis(3'-indolyl)-1-(4-hydroxyphenyl)methane
Mus musculus, Comparative Toxicogenomics Database, MeSH C552530

Interactions in context:
- 1,1-bis(3'-indolyl)-1-(4-hydroxyphenyl)methane inhibits the reaction [[1-Methyl-4-phenyl-1,2,3,6-tetrahydropyridine co-treated with Probenecid] results in decreased expression of SLC6A3 protein] (PMID 25406165)
- 1,1-bis(3'-indolyl)-1-(4-hydroxyphenyl)methane inhibits the reaction [[1-Methyl-4-phenyl-1,2,3,6-tetrahydropyridine co-treated with Probenecid] results in decreased expression of TH protein] (PMID 25406165)

Effects on cell and tissue processes:
- 1,1-bis(3'-indolyl)-1-(4-hydroxyphenyl)methane inhibits the reaction [[1-Methyl-4-phenyl-1,2,3,6-tetrahydropyridine co-treated with Probenecid] results in increased positive regulation of I-kappaB kinase/NF-kappaB signaling], in Substantia Nigra, Dopaminergic Neurons (PMID 25406165)
- 1,1-bis(3'-indolyl)-1-(4-hydroxyphenyl)methane inhibits the reaction [[1-Methyl-4-phenyl-1,2,3,6-tetrahydropyridine co-treated with Probenecid] results in increased positive regulation of neuron apoptotic process], in Substantia Nigra, Dopaminergic Neurons (PMID 25406165)
